FSTL1‐mediated fibrosis induced by chondrocytes
PMC12884748

Text mining of the figure suggests these Homo sapiens genes: FSTL1, MTOR, ITGA6, CXCL10, PARP16
